Target: CCNG1
Organism: Homo sapiens
Identifier: P51959
Protein name: Cyclin-G1

Regulation collected from pathway and interaction resources:
- TP53 (Cellular tumor antigen p53) activates CCNG1 [BioGRID, HPRD, SPIKE, Wang; PMID 12642871, 12556559, 16713569]
- CDK5 (Cyclin-dependent kinase 5) acts on CCNG1 [HPRD, PhosphoPoint, SPIKE; PMID 9013862, 16189514]
- GAK (Cyclin-G-associated kinase) acts on CCNG1 [HPRD, PhosphoPoint, SPIKE; PMID 9013862, 16189514]
- TP53 (Cellular tumor antigen p53) induces transcription of CCNG1 [DoRothEA-reviews, ExTRI, KEGG, PAZAR, RegNetwork, SIGNOR, TFactS, TRED, DoRothEA confidence A; PMID 10094833, 12642871, 14581561, 16540664, 19925028, 7957050, 9233778, 9525742, 9688532, 18431400]
- E2F4 (Transcription factor E2F4) regulates transcription of CCNG1 [HTRIdb; PMID 17531812]
- ETS1 (Protein C-ets-1) induces transcription of CCNG1 [ExTRI, NTNU.Curated, PAZAR, DoRothEA confidence D; PMID 12145208]
- hsa-miR-122a;hsa-miR-122 targets the mRNA of CCNG1 [miRTarBase, ncRDeathDB; PMID 18692484, 19584283, 27528885, 32256207, 37119591, 20150764]
- hsa-let-7a-3p targets the mRNA of CCNG1 [miRTarBase; PMID 32133790]
- hsa-miR-122* targets the mRNA of CCNG1 [ncRDeathDB; PMID 20150764]
- hsa-miR-27a targets the mRNA of CCNG1 [miRTarBase; PMID 32133790]
- hsa-miR-27b targets the mRNA of CCNG1 [miRTarBase; PMID 26623719]
- hsa-miR-9 targets the mRNA of CCNG1 [miRTarBase; PMID 22761433]
- Binding partners, no direction known: PPP2CA [HPRD, Wang; PMID 11956189]; PPP2R1A [HINT, SPIKE; PMID 17245430, 28330616]; PTPA [HPRD, Lit-BM-17, SPIKE, Wang; PMID 8887688, 16189514]; TNIP1 [InnateDB, IntAct, Lit-BM-17; PMID 21988832, 21516116, 25416956, 31515488]

Intercellular roles and location: intracellular